# sucrose---1,6-alpha-glucan 3(6)-alpha-glucosyltransferase
EC 2.4.1.125
Class: Transferases > Glycosyltransferases > Hexosyltransferases
Systematic name: sucrose:(1->6)-alpha-D-glucan 3(6)-alpha-D-glucosyltransferase
Also called: water-soluble-glucan synthase (misleading); GTF-I; GTF-S; GTF-SI; sucrose-1,6-alpha-glucan 3(6)-alpha-glucosyltransferase; sucrose:1,6-alpha-D-glucan 3-alpha- and 6-alpha-glucosyltransferase; sucrose:1,6-, 1,3-alpha-D-glucan 3-alpha- and 6-alpha-D-glucosyltransferase; sucrose:1,6-alpha-D-glucan 3(6)-alpha-D-glucosyltransferase; gtfB (gene name); gtfC (gene name); gtfD (gene name)

[Reaction]
* (1) sucrose + [(1->6)-alpha-D-glucosyl]n = D-fructose + [(1->6)-alpha-D-glucosyl]n+1
* (2) sucrose + [(1->6)-alpha-D-glucosyl]n = D-fructose + (1->3)-alpha-D-glucosyl-[(1->6)-alpha-D-glucosyl]n

[Reactions in KEGG]
* Sucrose + Dextran <=> D-Fructose + Dextran (R02120)
* 1,6-alpha-D-Glucan(n) + Sucrose <=> 1,6-alpha-D-Glucan(n+1) + D-Fructose (R06066)

[Substrates]
* sucrose; [(1->6)-alpha-D-glucosyl]n

[Products]
* D-fructose; [(1->6)-alpha-D-glucosyl]n+1; (1->3)-alpha-D-glucosyl-[(1->6)-alpha-D-glucosyl]n

[Comment]
* The glucansucrases transfer a D-glucosyl residue from sucrose to a glucan chain. They are classified based on the linkage by which they attach the transferred residue. In some cases, in which the enzyme forms more than one linkage type, classification relies on the relative proportion of the linkages that are generated. This enzyme extends (1->6)-alpha-D-glucans by both alpha(1->3) and alpha(1->6) linkages, with one of the linkage types being dominant. cf. EC 2.4.1.140, alternansucrase.

[History]
* EC 2.4.1.125 created 1984

[References]
* Mukasa H et al. Purification and characterization of basic glucosyltransferase from Streptococcus mutans serotype c. Biochim Biophys Acta 719:81-9 (1982) PMID:6216919
* Shimamura A et al. Purification and properties of Streptococcus mutans extracellular glucosyltransferase. Biochim Biophys Acta 702:72-80 (1982) PMID:6461359
* Tsumori H et al. Purification and properties of extracellular glucosyltransferase synthesizing 1,6-, 1,3-alpha-D-glucan from Streptococcus mutans serotype a. J Gen Microbiol 131:3347-53 (1985) PMID:2937877
* Fujiwara T et al. Deletion and reintroduction of glucosyltransferase genes of Streptococcus mutans  and role of their gene products in sucrose dependent cellular adherence. Microb Pathog 20:225-33 (1996) PMID:8737492
* Monchois V et al. Glucansucrases: mechanism of action and structure-function relationships. FEMS Microbiol Rev 23:131-51 (1999) PMID:10234842
* Ito K et al. Crystal structure of glucansucrase from the dental caries pathogen Streptococcus  mutans. J Mol Biol 408:177-86 (2011) PMID:21354427
